TMC3 (Homo sapiens): relations recorded in Comparative Toxicogenomics Database

TMC3 is affected by Resveratrol [PMID 23557933]; aflatoxin B1 [PMID 27153756]; benzo[a]pyrene [PMID 27901495]; butanal [PMID 26079696]; valproic acid [PMID 29154799].